Bex1 (MGI:MGI:1328321)
GO-CAM causal activity model. Organism: Mus musculus.

Annotated activities:
- Bex1 acts causally upstream of or within neurotrophin TRK receptor signaling pathway [sequence orthology: GO_REF:0000008]
- Bex1 acts causally upstream of or within positive regulation of neuroblast proliferation [sequence orthology: GO_REF:0000008]
- Bex1 acts causally upstream of or within negative regulation of neuron differentiation [sequence orthology: GO_REF:0000008]
- Bex1 acts causally upstream of or within axon development [genetic interaction: PMID 20731761]
- Bex1 acts causally upstream of or within axon regeneration [mutant phenotype: PMID 20731761]
- Bex1 has protein binding [physical interaction: PMID 12911636]
Other statements:
- Bex1 (located in cytoplasm) [direct assay: PMID 12911636]
- Bex1 (located in nucleus) [sequence orthology: GO_REF:0000008]